CYSLTR2: pathway-derived functional interactions
Reactome functional interaction network. Organism: Homo sapiens.

CYSLTR2 acts on [catalysis, same complex, shared input] GNA11, GNA14, GNA15, GNAQ, GNB1, GNG2.
CYSLTR2 acts on [catalysis, shared input] ADRA1A, ADRA1B, ADRA1D, AGT, AGTR1, ANXA1, APP, AVP, AVPR1A, AVPR1B, BDKRB1, BDKRB2, CASR, CCK, CCKAR, CCKBR, CCL23, CHRM1, CHRM3, CHRM5, EDN1, EDN2, EDN3, EDNRA, EDNRB, F2, F2R, F2RL1, F2RL2, F2RL3, FFAR1, FFAR2, FFAR3, FFAR4, FPR2, GAST, GCG, GCGR, GHRL, GHSR, GNRH1, GNRH2, GNRHR, GNRHR2, GPR132, GPR143, GPR17, GPR39, GPR4, GPR65, GPR68, GPRC6A, GRM1, GRM5, GRP, GRPR, HCRT, HCRTR1, HCRTR2, HRH1, HTR2A, HTR2B, HTR2C, KISS1, KISS1R, KNG1, LPAR1, LPAR2, LPAR3, LPAR4, LPAR5, LPAR6, LTB4R, LTB4R2, MCHR1, MCHR2, MLN, MLNR, MT-RNR2, NMB, NMBR, NMS, NMU, NMUR1, NMUR2, NPFF, NPFFR1, NPFFR2, NPS, NPSR1, NTS, NTSR1, NTSR2, OPN4, OXT, OXTR, P2RY1, P2RY10, P2RY11, P2RY2, P2RY6, PMCH, PROK1, PROK2, PROKR1, PROKR2, PTAFR, PTGER1, PTGFR, QRFP, QRFPR, SAA1, TAC1, TAC3, TACR1, TACR2, TACR3, TBXA2R, TRH, TRHR, UTS2, UTS2B, UTS2R, XCL1, XCL2, XCR1.
CYSLTR2 acts on and is acted on by [catalysis, shared input] CYSLTR1.
CYSLTR2 is inhibited by (-) [inhibition] GGT1.